L-methionine biosynthesis via salvage pathway in Staphylococcus epidermidis (strain ATCC 12228 / FDA PCI 1200)

Class: Amino-acid biosynthesis

Sub-pathway: S-methyl-5-thio-alpha-D-ribose 1-phosphate from S-methyl-5'-thioadenosine (hydrolase route)
Step 1 of 2: 5'-methylthioadenosine/S-adenosylhomocysteine nucleosidase, gene mtnN (SE_1285), UniProt Q8CP08, EC 3.2.2.9
  S-adenosyl-L-homocysteine + H2O = S-(5-deoxy-D-ribos-5-yl)-L-homocysteine + adenine [RHEA:17805]
  S-methyl-5'-thioadenosine + H2O = 5-(methylsulfanyl)-D-ribose + adenine [RHEA:13617]
  5'-deoxyadenosine + H2O => 5-deoxy-D-ribose + adenine [RHEA:29859]
  Function: Catalyzes the irreversible cleavage of the glycosidic bond in both 5'-methylthioadenosine (MTA) and S-adenosylhomocysteine (SAH/AdoHcy) to adenine and the corresponding thioribose, 5'-methylthioribose and S-ribosylhomocysteine, respectively. Also cleaves 5'-deoxyadenosine, a toxic by-product of radical S-adenosylmethionine (SAM) enzymes, into 5-deoxyribose and adenine.
  Evidence for the pathway: by sequence model
